Regulated entity: RPS6KA5
Type: protein
Organism: Homo sapiens
Identifier: O75582
Protein name: Ribosomal protein S6 kinase alpha-5

Curated causal relations that act on it:
- ERK1/2 (protein family: MAPK3, MAPK1) up-regulates RPS6KA5 by phosphorylation at Ser360 (TEMDPTYsPAALPQS), Thr581 (PDNQPLKtPCFTLHY).
  Evidence (PMID 18267068; Homo sapiens): Together, our in vivo and in vitro studies indicate that the pkc/c-raf/mek/erk pathway plays a major role in the s6k1 activation in hypertrophic cardiac growth.
- ERK1/2 (protein family: MAPK3, MAPK1) up-regulates the activity of RPS6KA5 by phosphorylation at Ser376 (EKLFQGYsFVAPSIL).
  Evidence (PMID 15568999; Homo sapiens): In the present study, we show that, in addition to being phosphorylated on Thr-581 and Ser-360 by ERK1/2 or p38, MSK1 can autophosphorylate on at least six sites: Ser-212, Ser-376, Ser-381, Ser-750, Ser-752 and Ser-758. Of these sites, the N-terminal T-loop residue Ser-212 and the 'hydrophobic motif' Ser-376 are phosphorylated by the C-terminal kinase domain of MSK1, and their phosphorylation is essential for the catalytic activity of the N-terminal kinase domain of MSK1
- Gbeta (protein family: GNB5, GNB3, GNB1, GNB2, GNB4) up-regulates RPS6KA5 by phosphorylation.
  Evidence (PMID 15568999; Homo sapiens; inferred from 70% family members): In the present study, we show that, in addition to being phosphorylated on thr-581 and ser-360 by erk1/2 or p38, msk1 can autophosphorylate on at least six sites: ser-212, ser-376, ser-381, ser-750, ser-752 and ser-758.
- MAPK1 (Mitogen-activated protein kinase 1) up-regulates RPS6KA5 by phosphorylation at Ser360 (TEMDPTYsPAALPQS), Thr581 (PDNQPLKtPCFTLHY).
  Evidence (PMID 15568999; Homo sapiens): Together, our in vivo and in vitro studies indicate that the pkc/c-raf/mek/erk pathway plays a major role in the s6k1 activation in hypertrophic cardiac growth.
  Evidence (PMID 11940578; Homo sapiens, muscle): Together, our in vivo and in vitro studies indicate that the pkc/c-raf/mek/erk pathway plays a major role in the s6k1 activation in hypertrophic cardiac growth.
  Evidence (PMID 18267068; Homo sapiens): Together, our in vivo and in vitro studies indicate that the pkc/c-raf/mek/erk pathway plays a major role in the s6k1 activation in hypertrophic cardiac growth.
  Evidence (PMID 9687510; Homo sapiens): Together, our in vivo and in vitro studies indicate that the pkc/c-raf/mek/erk pathway plays a major role in the s6k1 activation in hypertrophic cardiac growth.
- MAPK1 (Mitogen-activated protein kinase 1) up-regulates the activity of RPS6KA5 by phosphorylation at Ser376 (EKLFQGYsFVAPSIL).
  Evidence (PMID 15568999): In the present study, we show that, in addition to being phosphorylated on Thr-581 and Ser-360 by ERK1/2 or p38, MSK1 can autophosphorylate on at least six sites: Ser-212, Ser-376, Ser-381, Ser-750, Ser-752 and Ser-758. Of these sites, the N-terminal T-loop residue Ser-212 and the 'hydrophobic motif' Ser-376 are phosphorylated by the C-terminal kinase domain of MSK1, and their phosphorylation is essential for the catalytic activity of the N-terminal kinase domain of MSK1
- MAPK11 (Mitogen-activated protein kinase 11) up-regulates RPS6KA5 by phosphorylation at Ser360 (TEMDPTYsPAALPQS), Thr581 (PDNQPLKtPCFTLHY), Thr700 (LSSNPLMtPDILGSS).
  Evidence (PMID 9687510; Homo sapiens, HeLa cell): Mitogen- and stress-activated protein kinase-1 (msk1) is directly activated by mapk and sapk2/p38, and may mediate activation of crebactivated by phosphorylation at ser-360, thr-581 and thr-700 by mapk1/erk2, mapk3/erk1 and mapk14/p38-alpha
- MAPK14 (Mitogen-activated protein kinase 14) up-regulates the activity of RPS6KA5 by phosphorylation at Thr581 (PDNQPLKtPCFTLHY), Ser360 (TEMDPTYsPAALPQS), Ser376 (EKLFQGYsFVAPSIL).
  Evidence (PMID 9687510; Homo sapiens, HeLa cell): Mitogen- and stress-activated protein kinase-1 (msk1) is directly activated by mapk and sapk2/p38,.
  Evidence (PMID 15568999; Homo sapiens): Msk1 (mitogen- and stress-activated protein kinase) is a kinase activated in cells downstream of both the erk1/2 (extracellular-signal-regulated kinase) and p38 mapk (mitogen-activated protein kinase) cascades. In the present study, we show that, in addition to being phosphorylated on thr-581 and ser-360 by erk1/2 or p38, msk1 can autophosphorylate on at least six sites
  Evidence (PMID 15568999): In the present study, we show that, in addition to being phosphorylated on Thr-581 and Ser-360 by ERK1/2 or p38, MSK1 can autophosphorylate on at least six sites: Ser-212, Ser-376, Ser-381, Ser-750, Ser-752 and Ser-758. Of these sites, the N-terminal T-loop residue Ser-212 and the 'hydrophobic motif' Ser-376 are phosphorylated by the C-terminal kinase domain of MSK1, and their phosphorylation is essential for the catalytic activity of the N-terminal kinase domain of MSK1
- MAPK3 (Mitogen-activated protein kinase 3) up-regulates the activity of RPS6KA5 by phosphorylation at Ser376 (EKLFQGYsFVAPSIL).
  Evidence (PMID 15568999): In the present study, we show that, in addition to being phosphorylated on Thr-581 and Ser-360 by ERK1/2 or p38, MSK1 can autophosphorylate on at least six sites: Ser-212, Ser-376, Ser-381, Ser-750, Ser-752 and Ser-758. Of these sites, the N-terminal T-loop residue Ser-212 and the 'hydrophobic motif' Ser-376 are phosphorylated by the C-terminal kinase domain of MSK1, and their phosphorylation is essential for the catalytic activity of the N-terminal kinase domain of MSK1
- MAPK3 (Mitogen-activated protein kinase 3) up-regulates RPS6KA5 by phosphorylation at Thr581 (PDNQPLKtPCFTLHY), Ser360 (TEMDPTYsPAALPQS).
  Evidence (PMID 15568999; Homo sapiens): In the present study, we show that, in addition to being phosphorylated on thr-581 and ser-360 by erk1/2 or p38, msk1 can autophosphorylate on at least six sites: ser-212, ser-376, ser-381, ser-750, ser-752 and ser-758.
- RPS6KA5 (Ribosomal protein S6 kinase alpha-5) up-regulates the activity of RPS6KA5 by phosphorylation at Ser381 (GYSFVAPsILFKRNA), Ser212 (DETERAYsFCGTIEY), Ser376 (EKLFQGYsFVAPSIL).
  Evidence (PMID 15568999; Homo sapiens): Msk1 can autophosphorylate on at least six sites: ser-212, ser-376, ser-381, ser-750, ser-752 and ser-758. Of these sites, the n-terminal t-loop residue ser-212 and the 'hydrophobic motif' ser-376 are phosphorylated by the c-terminal kinase domain of msk1, and their phosphorylation is essential for the catalytic activity of the n-terminal kinase domain of msk1 and therefore for the phosphorylation of msk1 substrates in vitro.
- RPS6KA5 (Ribosomal protein S6 kinase alpha-5) acts, with unknown effect, on RPS6KA5 by phosphorylation at Ser752 (KMKKTSTsTETRSSS), Ser750 (RRKMKKTsTSTETRS), Ser758 (TSTETRSsSSESSHS).
  Evidence (PMID 15568999; Homo sapiens): Msk1 can autophosphorylate on at least six sites: ser-212, ser-376, ser-381, ser-750, ser-752 and ser-758. ser-750, ser-752 and ser-758 are phosphorylated by the n-terminal kinase domain;however, their function is not known.